FASN (Fatty acid synthase, P49327), Homo sapiens

Lipid metabolism enzyme curated in SwissLipids (SLP:000000765). Curated reactions: 31.

1. holo-[ACP] + acetyl-CoA => acetyl-[ACP] + CoA (RHEA:41789)
2. malonyl-CoA + holo-[ACP] => malonyl-[ACP] + CoA (RHEA:41793)
3. H+ + malonyl-[ACP] + acetyl-[ACP] => CO2 + 3-oxobutanoyl-[ACP] + holo-[ACP] (RHEA:41801)
4. 3-oxobutanoyl-[ACP] + H+ + NADPH => (3R)-hydroxybutanoyl-[ACP] + NADP+ (RHEA:41805)
5. (3R)-hydroxybutanoyl-[ACP] => (2E)-butenoyl-[ACP] + H2O (RHEA:41809)
6. H+ + NADPH + (2E)-butenoyl-[ACP] => NADP+ + butanoyl-[ACP] (RHEA:41813)
7. malonyl-[ACP] + H+ + butanoyl-[ACP] => holo-[ACP] + CO2 + 3-oxohexanoyl-[ACP] (RHEA:41821)
8. H+ + 3-oxohexanoyl-[ACP] + NADPH => (3R)-hydroxyhexanoyl-[ACP] + NADP+ (RHEA:41825)
9. (3R)-hydroxyhexanoyl-[ACP] => (2E)-hexenoyl-[ACP] + H2O (RHEA:41829)
10. NADPH + (2E)-hexenoyl-[ACP] + H+ => hexanoyl-[ACP] + NADP+ (RHEA:41833)
11. H+ + hexanoyl-[ACP] + malonyl-[ACP] => CO2 + 3-oxooctanoyl-[ACP] + holo-[ACP] (RHEA:41837)
12. NADPH + H+ + 3-oxooctanoyl-[ACP] => NADP+ + (3R)-hydroxyoctanoyl-[ACP] (RHEA:41841)
13. (3R)-hydroxyoctanoyl-[ACP] => H2O + (2E)-octenoyl-[ACP] (RHEA:41845)
14. H+ + (2E)-octenoyl-[ACP] + NADPH => octanoyl-[ACP] + NADP+ (RHEA:41849)
15. H+ + malonyl-[ACP] + octanoyl-[ACP] => holo-[ACP] + CO2 + 3-oxodecanoyl-[ACP] (RHEA:41853)
16. NADPH + H+ + 3-oxodecanoyl-[ACP] => NADP+ + (3R)-hydroxydecanoyl-[ACP] (RHEA:41857)
17. (3R)-hydroxydecanoyl-[ACP] => (2E)-decenoyl-[ACP] + H2O (RHEA:41861)
18. (2E)-decenoyl-[ACP] + H+ + NADPH => decanoyl-[ACP] + NADP+ (RHEA:41865)
19. decanoyl-[ACP] + malonyl-[ACP] + H+ => 3-oxododecanoyl-[ACP] + CO2 + holo-[ACP] (RHEA:41869)
20. 3-oxododecanoyl-[ACP] + H+ + NADPH => NADP+ + (3R)-hydroxydodecanoyl-[ACP] (RHEA:41873)
21. (3R)-hydroxydodecanoyl-[ACP] => H2O + (2E)-dodecenoyl-[ACP] (RHEA:41877)
22. (2E)-dodecenoyl-[ACP] + NADPH + H+ => NADP+ + dodecanoyl-[ACP] (RHEA:41881)
23. H+ + malonyl-[ACP] + dodecanoyl-[ACP] => holo-[ACP] + 3-oxotetradecanoyl-[ACP] + CO2 (RHEA:41885)
24. NADPH + 3-oxotetradecanoyl-[ACP] + H+ => (3R)-hydroxytetradecanoyl-[ACP] + NADP+ (RHEA:41889)
25. (3R)-hydroxytetradecanoyl-[ACP] => (2E)-tetradecenoyl-[ACP] + H2O (RHEA:41893)
26. NADPH + H+ + (2E)-tetradecenoyl-[ACP] => tetradecanoyl-[ACP] + NADP+ (RHEA:41897)
27. tetradecanoyl-[ACP] + H+ + malonyl-[ACP] => 3-oxohexadecanoyl-[ACP] + holo-[ACP] + CO2 (RHEA:41901)
28. H+ + NADPH + 3-oxohexadecanoyl-[ACP] => NADP+ + (3R)-hydroxyhexadecanoyl-[ACP] (RHEA:41905)
29. (3R)-hydroxyhexadecanoyl-[ACP] => (2E)-hexadecenoyl-[ACP] + H2O (RHEA:41909)
30. (2E)-hexadecenoyl-[ACP] + H+ + NADPH => hexadecanoyl-[ACP] + NADP+ (RHEA:41913)
31. H2O + hexadecanoyl-[ACP] => H+ + holo-[ACP] + hexadecanoate (RHEA:41933)